Kinase: PHKG1 (phosphorylase kinase catalytic subunit gamma 1)
Organism: Oryctolagus cuniculus
Source: PhosphoSitePlus kinase-substrate dataset
Notation: residue and position, then seven residues on each side, with modifiable residues in lower case

Substrates (5):
- GYS1 (glycogen synthase 1): S8 MPLSRTLsVSsLPGL (in vitro)
- PHKA1 (phosphorylase kinase regulatory subunit alpha 1): S972 KEFGVERsVRPTDSN (in vitro); S1007 TGIMQLKsEIKQVEF (in vitro); S985 SNVSPAIsIHEIGAV (in vitro)
- PHKG1 (phosphorylase kinase catalytic subunit gamma 1): S31 EILGRGVsSVVRRCI in Pkinase (in vitro)
- PYGM (glycogen phosphorylase, muscle associated): S15 QEKRKQIsVRGLAGV (in vitro)
- TNNT3 (troponin T3, fast skeletal type): S2 ______MsDEEVEHV (in vitro); S170 KKKKALSsMGANYSs in Troponin (in vitro); S177 sMGANYSsYLAKADQ in Troponin (in vitro)
